Pathway figure: Overview and comparison of the central intermediate metabolism of the endosymbiotic bacteria
Paper: Metabolic Interdependence of Obligate Intracellular Bacteria and Their Insect Hosts . Evelyn Zientz, et al. Microbiol Mol Biol Rev. 2004 Dec;68(4):745-770. PMC539007, FIG. 13

Caption: Overview and comparison of the central intermediate metabolism of the endosymbiotic bacteria. Building-block biosynthesis of the endosymbiotic bacteria “Candidatus Blochmannia” (orange), Buchnera (green), and Wigglesworthia (blue) is shown as deduced from their genomic sequences. Important intermediates or end products are shown in red. Gray arrows indicate lack of the respective pathways. EMP, Embden-Meyerhoff-Parnass pathway (glycolysis); PPC, pentose phosphate cycle.
